MNXR134552: RXN-2482.c

Reaction: 2 NADH + fluorene + O2 = (+)-(3S,4R)-3,4-dihydroxy-3,4-dihydrofluorene + 2 NAD(+)
Not balanced or not checked.
EC numbers: 1.14.-.-; 1.14.12.12 (naphthalene 1,2-dioxygenase)

The same reaction in each source database:
- ModelSEED rxn03723 (RXN-2482.c): 2 NADH + O2 + Fluorene = 2 NAD + (+)-(1R,2S)-cis-3,4-Dihydroxy-3,4-dihyd
